Recon3D flux-consistent model: Vitamin B12 metabolism
Organism: Homo sapiens
1 reaction.

1. NADH:Cob (III)Alamine Oxidoreductase (CBL2OR), EC 1.16.1.3
   H+ + NADH + 2 Aquacob(III)Alamin -> 2 H2O + NAD+ + 2 Cob(Ii)Alamin  (cytosol)
   Evidence: PMID 14633777